A drug group

[Class]
* Vitamin and mineral
* DG01692  Chelator

This drug group is Thiomolibdic acid.
KEGG drug group DG03249

[Members]
* D12485  Tiomolibdic acid (INN)
* D09681  Tiomolibdate diammonium (USAN)
* D11915  Tiomolibdate choline (JAN/USAN)

[Comment]
* ATC code: A16AX22
